Organism: Homo sapiens
Category: Metabolite Pathway / Disease

## Description
Hyperimmunoglobulinemia D syndrome, or HIDS, is a condition characterized by fevers that come and go, usually lasting 3-7 days, and other various symptoms such as rashes, vomiting, diarrhea and aphthous ulcers. These are usually noticed within the first year of a patient's life, and the highest frequency of HIDS usually occurs during childhood/adolescence. It occurs due to a mevalonate kinase deficiency inherited from both parents. In patients with this condition, the MVK gene is mutated, resulting in a lack of mevalonate kinase. Although globally this condition is rare, there are much higher instances in The Netherlands, about 1 in 350 Dutch nationals carry this mutation.

## Proteins
Squalene monooxygenase (SQLE, Q14534); Lysosomal acid lipase/cholesteryl ester hydrolase (LIPA, P38571); Sterol O-acyltransferase 1 (SOAT1, P35610); Acetyl-CoA acetyltransferase, cytosolic (ACAT2, Q9BWD1); Lanosterol 14-alpha demethylase (CYP51A1, Q16850); Sterol-4-alpha-carboxylate 3-dehydrogenase, decarboxylating (NSDHL, Q15738); Squalene synthase (FDFT1, P37268); Methylsterol monooxygenase 1 (MSMO1, Q15800); Delta(14)-sterol reductase (TM7SF2, O76062); Lathosterol oxidase (SC5D, O75845); Lanosterol synthase (LSS, P48449); 3-keto-steroid reductase (HSD17B7, P56937); Farnesyl pyrophosphate synthase (FDPS, P14324); Geranylgeranyl pyrophosphate synthase (GGPS1, O95749); Mevalonate kinase (MVK, Q03426); Isopentenyl-diphosphate Delta-isomerase 1 (IDI1, Q13907); 3-beta-hydroxysteroid-Delta(8),Delta(7)-isomerase (EBP, Q15125); Delta(24)-sterol reductase (DHCR24, Q15392); Phosphomevalonate kinase (PMVK, Q15126); Diphosphomevalonate decarboxylase (MVD, P53602); 3-hydroxy-3-methylglutaryl-coenzyme A reductase (HMGCR, P04035)

## Metabolites
(S)-2,3-Epoxysqualene; (S)-5-Diphosphomevalonic acid; 24,25-Dihydrolanosterol; 3-Hydroxy-3-methylglutaryl-CoA; 3-Keto-4-methylzymosterol; 4,4-Dimethyl-5a-cholesta-8,24-dien-3-b-ol; 4,4-Dimethyl-5a-cholesta-8-en-3b-ol; 4,4-Dimethylcholesta-8,14,24-trienol; 4a-Methylzymosterol; 4a-Methylzymosterol-4-carboxylic acid; 5a-Cholest-8-en-3b-ol; 5a-Cholesta-7,24-dien-3b-ol; 7-Dehydrocholesterol; 7-Dehydrodesmosterol; 8-Dehydrocholesterol; Acetoacetyl-CoA; Acetyl-CoA; Adenosine diphosphate; Adenosine triphosphate; Carbon dioxide; Cholesterol; Cholesterol Ester; Coenzyme A; Desmosterol; Dimethylallylpyrophosphate; Farnesyl pyrophosphate; Fatty acid; Formic acid; Geranyl-PP; Isopentenyl pyrophosphate; Lanosterol; Lathosterol; Mevalonic acid; Mevalonic acid-5P; NADP; NADPH; Oxygen; Phosphate; Pyrophosphate; Squalene; Vitamin D3; Water; Zymosterol intermediate 2

## Steps
1. 2 Acetyl-CoA <=> Acetoacetyl-CoA + Coenzyme A; enzyme: Acetyl-CoA acetyltransferase, cytosolic (ACAT2); EC 2.3.1.9; in Cytoplasm
2. Water + Acetoacetyl-CoA + Acetyl-CoA => 3-Hydroxy-3-methylglutaryl-CoA + Coenzyme A; in Cytoplasm
3. 3-Hydroxy-3-methylglutaryl-CoA + NADPH => NADP + Mevalonic acid + Coenzyme A; enzyme: 3-hydroxy-3-methylglutaryl-coenzyme A reductase (HMGCR); EC 1.1.1.34; in Endoplasmic Reticulum
4. Adenosine triphosphate + Mevalonic acid => Mevalonic acid-5P + Adenosine diphosphate; enzyme: Mevalonate kinase (MVK); EC 2.7.1.36; in Cytoplasm
5. Adenosine triphosphate + Mevalonic acid-5P => (S)-5-Diphosphomevalonic acid + Adenosine diphosphate; enzyme: Phosphomevalonate kinase (PMVK); EC 2.7.4.2; in Peroxisome
6. Adenosine triphosphate + (S)-5-Diphosphomevalonic acid => Carbon dioxide + Isopentenyl pyrophosphate + Adenosine diphosphate + Phosphate; enzyme: Diphosphomevalonate decarboxylase (MVD); EC 4.1.1.33; in Cytoplasm
7. Isopentenyl pyrophosphate <=> Dimethylallylpyrophosphate; enzyme: Isopentenyl-diphosphate Delta-isomerase 1 (IDI1); EC 5.3.3.2; in Peroxisome
8. Dimethylallylpyrophosphate + Isopentenyl pyrophosphate => Geranyl-PP + Pyrophosphate; enzyme: Farnesyl pyrophosphate synthase (FDPS), Geranylgeranyl pyrophosphate synthase (GGPS1); in Cytoplasm
9. Isopentenyl pyrophosphate + Geranyl-PP => Farnesyl pyrophosphate + Pyrophosphate; enzyme: Geranylgeranyl pyrophosphate synthase (GGPS1), Farnesyl pyrophosphate synthase (FDPS); in Cytoplasm
10. 2 Farnesyl pyrophosphate + NADPH => Squalene + 2 Pyrophosphate + NADP; enzyme: Squalene synthase (FDFT1); EC 2.5.1.21; in Endoplasmic Reticulum Membrane
11. Oxygen + Squalene + NADPH => Water + (S)-2,3-Epoxysqualene + NADP; enzyme: Squalene monooxygenase (SQLE); EC 1.14.13.132; in Endoplasmic Reticulum Membrane
12. (S)-2,3-Epoxysqualene => Lanosterol; enzyme: Lanosterol synthase (LSS); EC 5.4.99.7; in Cytoplasm
13. Lanosterol + NADPH <=> 24,25-Dihydrolanosterol + NADP; enzyme: Delta(24)-sterol reductase (DHCR24); EC 1.3.1.72; in Endoplasmic Reticulum Membrane
14. Lanosterol + 3 Oxygen + 3 NADPH => 4 Water + Formic acid + 4,4-Dimethylcholesta-8,14,24-trienol + 3 NADP; enzyme: Lanosterol 14-alpha demethylase (CYP51A1); EC 1.14.13.70; in Endoplasmic Reticulum Membrane
15. NADPH + 4,4-Dimethylcholesta-8,14,24-trienol => 4,4-Dimethyl-5a-cholesta-8,24-dien-3-b-ol + NADP; enzyme: Delta(14)-sterol reductase (TM7SF2); EC 1.3.1.70; in Endoplasmic Reticulum Membrane
16. 4,4-Dimethyl-5a-cholesta-8,24-dien-3-b-ol + 3 Oxygen + 3 NADPH => 4 Water + 4a-Methylzymosterol-4-carboxylic acid + 3 NADP; enzyme: Methylsterol monooxygenase 1 (MSMO1); EC 1.14.13.72; in Endoplasmic Reticulum Membrane
17. 4a-Methylzymosterol-4-carboxylic acid + NADP => Carbon dioxide + NADPH + 3-Keto-4-methylzymosterol; enzyme: Sterol-4-alpha-carboxylate 3-dehydrogenase, decarboxylating (NSDHL); EC 1.1.1.170; in Endoplasmic Reticulum Membrane
18. NADPH + 3-Keto-4-methylzymosterol => 4a-Methylzymosterol + NADP; enzyme: 3-keto-steroid reductase (HSD17B7); in Endoplasmic Reticulum Membrane
19. 4a-Methylzymosterol => Zymosterol intermediate 2; spontaneous; in Cytoplasm
20. Zymosterol intermediate 2 + NADPH => 5a-Cholest-8-en-3b-ol + NADP; enzyme: Delta(24)-sterol reductase (DHCR24); EC 1.3.1.72; in Endoplasmic Reticulum Membrane
21. Zymosterol intermediate 2 => 5a-Cholesta-7,24-dien-3b-ol; enzyme: 3-beta-hydroxysteroid-Delta(8),Delta(7)-isomerase (EBP); EC 5.3.3.5; in Endoplasmic Reticulum Membrane
22. 5a-Cholesta-7,24-dien-3b-ol + NADPH <=> Lathosterol + NADP; enzyme: Delta(24)-sterol reductase (DHCR24); EC 1.3.1.72; in Endoplasmic Reticulum Membrane
23. Oxygen + Lathosterol + NADPH <=> 2 Water + 7-Dehydrocholesterol + NADP; enzyme: Lathosterol oxidase (SC5D); EC 1.14.21.6; in Endoplasmic Reticulum Membrane
24. 7-Dehydrocholesterol => Vitamin D3; spontaneous; in Cytoplasm
25. 7-Dehydrocholesterol => 8-Dehydrocholesterol; spontaneous; in Cytoplasm
26. NADPH + 7-Dehydrocholesterol => Cholesterol + NADP; enzyme: 3-beta-hydroxysteroid-Delta(8),Delta(7)-isomerase (EBP); EC 5.3.3.5; in Endoplasmic Reticulum Membrane
27. Cholesterol + Fatty acid => Water + Cholesterol Ester; enzyme: Sterol O-acyltransferase 1 (SOAT1) in Peroxisome, Lysosomal acid lipase/cholesteryl ester hydrolase (LIPA); EC 3.1.1.13; in Lysosome
28. Lathosterol => 5a-Cholest-8-en-3b-ol; enzyme: 3-beta-hydroxysteroid-Delta(8),Delta(7)-isomerase (EBP); EC 5.3.3.5; in Endoplasmic Reticulum Membrane
29. 5a-Cholesta-7,24-dien-3b-ol => 7-Dehydrodesmosterol; in Cytoplasm
30. 7-Dehydrodesmosterol + NADPH <=> 7-Dehydrocholesterol + NADP; enzyme: Delta(24)-sterol reductase (DHCR24); EC 1.3.1.72; in Endoplasmic Reticulum Membrane
31. 7-Dehydrodesmosterol => Desmosterol; in Cytoplasm
32. Desmosterol + NADPH <=> Cholesterol + NADP; enzyme: Delta(24)-sterol reductase (DHCR24); EC 1.3.1.72; in Endoplasmic Reticulum Membrane
33. 4,4-Dimethyl-5a-cholesta-8,24-dien-3-b-ol + NADPH => 4,4-Dimethyl-5a-cholesta-8-en-3b-ol + NADP; enzyme: Delta(24)-sterol reductase (DHCR24); EC 1.3.1.72; in Endoplasmic Reticulum Membrane

## Linked pathways
Butyrate Metabolism (SMP0000073) via Acetoacetyl-CoA; Valine, Leucine, and Isoleucine Degradation (SMP0000032) via Acetyl-CoA; Bile Acid Biosynthesis (SMP0000035) via Cholesterol; Fatty Acid Metabolism (SMP0000051) via Acetyl-CoA; Tryptophan Metabolism (SMP0000063) via Acetyl-CoA; Pyruvate Metabolism (SMP0000060) via Acetoacetyl-CoA, Acetyl-CoA; Steroidogenesis (SMP0000130) via Cholesterol

## References
PMID 11742050, PMID 21760510, PMID 12602122, PMID 7911016, PMID 14702039, PMID 14574404, PMID 1358203, PMID 7913309

Pathway: Hyper-IgD Syndrome (SMP0000509, PW000485)